cyclosporin G
Mus musculus, Comparative Toxicogenomics Database, MeSH C045571

Interactions in context:
- cyclosporin G inhibits the reaction [TNFSF11 protein results in increased expression of ACP5 protein] (PMID 15207740)
